MNXR110882: ketosteroid,NADPH:oxygen oxidoreductase (20-hydroxylating,ester-producing)

Reaction: steroid ester + NADP(+) + H2O = O2 + NADPH + Ketosteroid
Not balanced or not checked.
Compounds:
- steroid ester (MNXM12956; chebi:47880)
- NADP(+) (MNXM5; chebi:58349), C21H25N7O17P3, charge -3, SMILES NC(=O)C1=CC=C[N+]([C@@H]2O[C@H](COP(=O)([O-])OP(=O)([O-])OC[C@H]3O[C@@H](N4C=NC5=C4N=CN=C5N)[C@H](OP(=O)([O-])[O-])[C@@H]3O)[C@@H](O)[C@H]2O)=C1
- H2O (WATER; mnx:WATER), H2O, charge 0, SMILES [H]O[H]
- O2 (MNXM735438; chebi:15379), O2, charge 0, SMILES O=O
- NADPH (MNXM738702; chebi:57783), C21H26N7O17P3, charge -4, SMILES NC(=O)C1=CN([C@@H]2O[C@H](COP(=O)([O-])OP(=O)([O-])OC[C@H]3O[C@@H](N4C=NC5=C4N=CN=C5N)[C@H](OP(=O)([O-])[O-])[C@@H]3O)[C@@H](O)[C@H]2O)C=CC1
- Ketosteroid (MNXM7467; keggC:C06479)
EC numbers: 1.14.13.54 (ketosteroid monooxygenase)

The same reaction in each source database:
- KEGG R07192 (ketosteroid,NADPH:oxygen oxidoreductase (20-hydroxylating,ester-producing)): Ketosteroid + NADPH + H+ + Oxygen <=> Steroid ester + NADP+ + H2O
- ModelSEED rxn07202 (ketosteroid,NADPH:oxygen oxidoreductase (20-hydroxylating,ester-producing); (20-hydroxylating,ester-producing); R07192; ketosteroid,NADPH:oxygen oxidoreductase): NADPH + O2 + H+ + Ketosteroid = H2O + NADP + Steroid ester
